OptFlux repository model iJW145: Phenylalanine metabolism
Organism: Mycoplasmoides pneumoniae M129
1 reaction and 1 gene.
The model file names no subsystems; reactions are grouped by the subsystem or pathway that their identifiers have in BiGG, VMH, KEGG or MetaCyc, so a group may be only a fragment of its pathway.

- NAD+ + Acetaldehyde + CoA ⇌ Acetyl-CoA + H+ + NADH in the cytosol. Acetaldehyde:NAD+ oxidoreductase (CoA-acetylating), encoded by MPN564. KEGG R00228.